Reaction: UDP (MNXM1102128) + peonidin 3-O-beta-D-glucoside (MNXM1366647) = peonidin (MNXM1363591) + UDP-alpha-D-glucose (MNXM1364019)
Mass and charge balanced.
Compounds:
- UDP (MNXM1102128; chebi:58223), C9H11N2O12P2, charge -3, SMILES O=C1C=CN([C@@H]2O[C@H](COP(=O)([O-])OP(=O)([O-])[O-])[C@@H](O)[C@H]2O)C(=O)N1
- peonidin 3-O-beta-D-glucoside (MNXM1366647; chebi:144780), C22H22O11, charge 0, SMILES COC1=CC(C2=[O+]C3=CC(O)=CC([O-])=C3C=C2O[C@@H]2O[C@H](CO)[C@@H](O)[C@H](O)[C@H]2O)=CC=C1O
- peonidin (MNXM1363591; chebi:144779), C16H11O6, charge -1, SMILES COC1=CC(C2=[O+]C3=CC(O)=CC([O-])=C3C=C2[O-])=CC=C1O
- UDP-alpha-D-glucose (MNXM1364019; chebi:58885), C15H22N2O17P2, charge -2, SMILES O=C1C=CN([C@@H]2O[C@H](COP(=O)([O-])OP(=O)([O-])O[C@H]3O[C@H](CO)[C@@H](O)[C@H](O)[C@H]3O)[C@@H](O)[C@H]2O)C(=O)N1

The same reaction in each source database:
- MetaCyc: UDP-alpha-D-glucose + peonidin => UDP + peonidin-3-O-beta-D-glucoside + H+
- Rhea: peonidin + UDP-alpha-D-glucose = peonidin 3-O-beta-D-glucoside + UDP

Names: anthocyanidin 3-O-glucosyltransferase
EC numbers: 2.4.1.115 (anthocyanidin 3-O-glucosyltransferase)
Source identifiers: MetaCyc RXN-17675, Rhea 61508
MetaNetX MNXR197651
